3-tyramine (cpd38583) in ModelSEED biochemistry

formula C8H12NO, charge 1; SMILES [NH3+]CCc1cccc(O)c1; InChIKey GHFGJTVYMNRGBY-UHFFFAOYSA-O

Synonyms: 2-(3-hydroxyphenyl)ethanaminium; 2-(3-hydroxyphenyl)ethylamine; 2-(m-hydroxyphenyl)ethylamine; 3-(2-aminoethyl)phenol; m-hydroxyphenethylamine; m-tyramine; meta-tyramine; meta-tyraminium

MetaCyc CPD-22700; ChEBI 144800

Formed in:
- 2 H+ + Dopamine + Donor-H2 <=> H2O + Sulfur-Acceptors + 3-tyramine (rxn55070)
Consumed in:
- H2O + Acceptor + 3-tyramine <=> Dopamine + Donor-H2 (rxn57418)